EC 2.3.1.183: phosphinothricin acetyltransferase (BRENDA) (part 2 of 2)
Reaction: acetyl-CoA + Phosphinothricin = CoA + N-acetylphosphinothricin

VanDrisse, C.M.; Hentchel, K.L.; Escalante-Semerena, J.C. Phosphinothricin acetyltransferases identified using in vivo, in vitro, and bioinformatic analyses (2016), Appl. Environ. Microbiol., 82, 7041-7051 .
Organisms: Deinococcus radiodurans, Deinococcus radiodurans ATCC 13939, Geobacillus kaustophilus
Protein: DR_1182 (Q9RV48) [Deinococcus radiodurans, Deinococcus radiodurans ATCC 13939]; GK2920 (Q5KVT1), GK0593 (Q5L2F2) [Geobacillus kaustophilus]
Substrates and products: acetyl-CoA + L-methionine sulfone -> CoA + N-acetyl-L-methionine sulfone [Geobacillus kaustophilus, Deinococcus radiodurans, Deinococcus radiodurans ATCC 13939]; acetyl-CoA + L-methionine sulfoximine -> CoA + N-acetyl-L-methionine sulfoxime [Geobacillus kaustophilus, Deinococcus radiodurans, Deinococcus radiodurans ATCC 13939]; acetyl-CoA + phosphinothricin -> CoA + N-acetylphosphinothricin [Geobacillus kaustophilus, Deinococcus radiodurans, Deinococcus radiodurans ATCC 13939]; acetyl-CoA + phosphinothricin -> CoA + N-acetylphosphinothricin (the active site of the mutant enzyme remains functional but is sufficiently altered to prevent acetylation of phosphinothricin) [Geobacillus kaustophilus]
KM: 0.004 mM for L-methionine sulfone (pH 7.2, 30°C, wild-type enzyme) [Geobacillus kaustophilus]; 0.005 mM for Phosphinothricin (pH 7.2, 30°C, wild-type enzyme) [Geobacillus kaustophilus]; 0.017 mM for L-methionine sulfoximine (pH 7.2, 30°C, wild-type enzyme) [Geobacillus kaustophilus]; 0.089 mM for L-methionine sulfone (pH 7.2, 30°C, mutant enzyme M55stop) [Geobacillus kaustophilus]; 0.121 mM for L-methionine sulfoximine (pH 7.2, 30°C, mutant enzyme M55stop) [Geobacillus kaustophilus]; 0.198 mM for L-methionine sulfone (pH 7.2, 30°C, wild-type enzyme) [Deinococcus radiodurans]; 0.316 mM for L-methionine sulfoximine (pH 7.2, 30°C, wild-type enzyme) [Deinococcus radiodurans]; 0.721 mM for Phosphinothricin (pH 7.2, 30°C, wild-type enzyme) [Deinococcus radiodurans]
kcat: 1 s-1 for Phosphinothricin (pH 7.2, 30°C, wild-type enzyme) [Geobacillus kaustophilus]; 1 s-1 for L-methionine sulfoximine (pH 7.2, 30°C, wild-type enzyme) [Geobacillus kaustophilus]; 1 s-1 for L-methionine sulfone (pH 7.2, 30°C, wild-type enzyme) [Geobacillus kaustophilus]; 5 s-1 for Phosphinothricin (pH 7.2, 30°C, wild-type enzyme) [Deinococcus radiodurans]; 9 s-1 for L-methionine sulfoximine (pH 7.2, 30°C, mutant enzyme M55stop) [Geobacillus kaustophilus]; 10 s-1 for L-methionine sulfone (pH 7.2, 30°C, mutant enzyme M55stop) [Geobacillus kaustophilus]; 11 s-1 for L-methionine sulfoximine (pH 7.2, 30°C, wild-type enzyme) [Deinococcus radiodurans]; 11 s-1 for L-methionine sulfone (pH 7.2, 30°C, wild-type enzyme) [Deinococcus radiodurans]
kcat/KM: 7 mM-1 s-1 for Phosphinothricin (pH 7.2, 30°C, wild-type enzyme) [Deinococcus radiodurans]; 30 mM-1 s-1 for L-methionine sulfoximine (pH 7.2, 30°C, wild-type enzyme) [Deinococcus radiodurans]; 58.8 mM-1 s-1 for L-methionine sulfoximine (pH 7.2, 30°C, wild-type enzyme) [Geobacillus kaustophilus]; 60 mM-1 s-1 for L-methionine sulfone (pH 7.2, 30°C, wild-type enzyme) [Deinococcus radiodurans]; 74.3 mM-1 s-1 for L-methionine sulfoximine (pH 7.2, 30°C, mutant enzyme M55stop) [Geobacillus kaustophilus]; 112.4 mM-1 s-1 for L-methionine sulfone (pH 7.2, 30°C, mutant enzyme M55stop) [Geobacillus kaustophilus]; 200 mM-1 s-1 for Phosphinothricin (pH 7.2, 30°C, wild-type enzyme) [Geobacillus kaustophilus]; 250 mM-1 s-1 for L-methionine sulfone (pH 7.2, 30°C, wild-type enzyme) [Geobacillus kaustophilus]
Variants: M55stop (the active site of the mutant enzyme remains functional but is sufficiently altered to prevent acetylation of phosphinothricin) [Geobacillus kaustophilus]
Cloning: expression in Escherichia coli C41(lambdaDE3) [Geobacillus kaustophilus, Deinococcus radiodurans]
Names used: DR_1182 [Deinococcus radiodurans]; GK0593 [Geobacillus kaustophilus]; GK2920 [Geobacillus kaustophilus]

Krenchinski, F.H.; Carbonari, C.A.; S Cesco, V.J.; P Albrecht, A.J.; Campos Arcuri, M.L.; de Godoy Maia, I.; Velini, E.D. Glufosinate resistance level is proportional to phosphinothricin acetyltransferase gene expression in glufosinate-resistant maize (2018), J. Agric. Food Chem., 66, 12641-12650 .
Organisms: Streptomyces viridochromogenes
Cloning: pat gene is inserted into glufosinate-resistant maize hybrids (Herculex, Agrisure TL, Herculex Yieldgard, Leptra, Viptera 3, Power Core)
Names used: Pat